Reaction: 2-Dehydropantoate + Tetrahydrofolyl-[Glu](5) <-> H2O + alpha-Ketovaline + 5,10-Methylenetetrahydrofolyl-[Glu](5) (SABIO-RK)

Escherichia coli: 3-methyl-2-oxobutanoate hydroxymethyltransferase (EC 2.1.2.11), panB (P31057). Source: Ketopantoate hydroxymethyltransferase. II. Physical, catalytic, and regulatory properties (PMID 6463).
  - Tetrahydrofolyl-[Glu](5) + 2-Dehydropantoate => alpha-Ketovaline + 5,10-Methylenetetrahydrofolyl-[Glu](5) + H2O; rate law Hill Cooperativity; pH 6.8, 37 °C; Vmax 0.0001117 mol s^-1 g^-1, S_half(Tetrahydrofolyl-[Glu](5)) 0.0001 M, Km(Tetrahydrofolyl-[Glu](5)) 0.0001 M, concentration(2-Dehydropantoate) 0.007 M